Organism: Homo sapiens

Receptors in cell-cell communication lists:
1. CLDN16 (Claudin-16): listed by Cellinker (via LIANA)

Ligand: TRPV5
Protein name: Transient receptor potential cation channel subfamily V member 5